MOAP1: innate immunity interactions
Curated in InnateDB. Organism: Homo sapiens.

- MOAP1 interacts with EGR1 (physical association; MOAP1 dna). chromatin immunoprecipitation assay, lymphocyte, chronic myeloid leukemia cell line, PMID 20690147